BCAA-dehydrogenase-DH-lipoyl (cpd22418) in ModelSEED biochemistry

formula C15H29N2O2R2S2, charge 1; SMILES *CC(=O)[C@H](CCCCNC(=O)CCCCC(S)CCS)[NH2+]*

Synonyms: an [apo BCAA dehydrogenase E2 protein] N6-dihydrolipoyl-L-lysine

MetaCyc BCAA-dehydrogenase-DH-lipoyl

Formed in:
- CoA + BCAA-dehydrogenase-2MP-DH-lipoyl <=> Isobutyryl-CoA + BCAA-dehydrogenase-DH-lipoyl (rxn17464, EC 2.3.1.168)
- CoA + BCAA-dehydrogenase-3MB-DH-lipoyl <=> Isovaleryl-CoA + BCAA-dehydrogenase-DH-lipoyl (rxn19952, EC 2.3.1.168)
- CoA + BCAA-dehydrogenase-2MB-DH-lipoyl <=> 2-Methylbutyryl-CoA + BCAA-dehydrogenase-DH-lipoyl (rxn20183, EC 2.3.1.168)
Consumed in:
- NAD + BCAA-dehydrogenase-DH-lipoyl <=> NADH + H+ + BCAA-dehydrogenase-lipoyl (rxn24412, EC 1.8.1.4)
- NAD + BCAA-dehydrogenase-DH-lipoyl <=> NADH + H+ + Oxo-glutarate-dehydrogenase-lipoyl (rxn37652, EC 1.8.1.4)
- NAD + BCAA-dehydrogenase-DH-lipoyl <=> NADH + H+ + Pyruvate-dehydrogenase-lipoate (rxn37653, EC 1.8.1.4)